Organism: Homo sapiens
Modification: phosphorylation

Substrates and sites (the sources may list a subunit or partner of the modifying enzyme):
1. AMPH: Ser272 [HPRD, PhosphoSite, phosphoELM]; Ser276 [HPRD, PhosphoSite, phosphoELM]; Ser285 [HPRD, PhosphoSite, phosphoELM]
2. CDK16: Ser169 [HPRD, PhosphoSite, phosphoELM]
3. CSNK2A1: Thr344 [HPRD, PhosphoSite, phosphoELM]; Thr360 [HPRD, PhosphoSite, phosphoELM]; Ser362 [HPRD, PhosphoSite, phosphoELM]; Ser370 [HPRD, PhosphoSite, phosphoELM]
4. CSNK2B: Ser209 [HPRD, PhosphoSite, phosphoELM]
5. DAB1: Ser491 [HPRD, PhosphoSite, phosphoELM]; Ser515 [HPRD, phosphoELM]
6. EIF4B: Ser422 [SIGNOR; PMID 36882522]
7. EIF4EBP1: Thr46 [SIGNOR; PMID 36882522]
8. ESR1: Ser104 [HPRD, PhosphoSite, phosphoELM]; Ser106 [HPRD, PhosphoSite, phosphoELM]
9. FZR1: Ser151 [HPRD, PhosphoSite, phosphoELM]; Ser163 [HPRD, PhosphoSite, phosphoELM]
10. GRIN2A: Ser1232 [HPRD, phosphoELM]
11. KIF11: Thr926 [HPRD, PhosphoSite, phosphoELM]
12. LMNA: Thr19 [HPRD, PhosphoSite, phosphoELM]; Ser22 [HPRD, PhosphoSite, phosphoELM]
13. LMNB1: Ser23 [HPRD, PhosphoSite, phosphoELM]; Ser393 [HPRD, PhosphoSite, phosphoELM]
14. MAP2K1: Thr286 [HPRD, PhosphoSite, phosphoELM]
15. MAPT: Ser537 [HPRD, PhosphoSite, phosphoELM]; Thr540 [HPRD, PhosphoSite, phosphoELM]; Thr547 [HPRD, PhosphoSite, phosphoELM]; Thr552 [HPRD, PhosphoSite, phosphoELM]; Thr566 [HPRD, PhosphoSite, phosphoELM]; Ser570 [HPRD, PhosphoSite, phosphoELM]; Thr708 [HPRD, PhosphoSite, phosphoELM]; Ser731 [HPRD, PhosphoSite, phosphoELM]; Ser739 [HPRD, PhosphoSite, phosphoELM]
16. MIR9-1HG: Ser60 [phosphoELM]
17. MYOD1: Ser201 [phosphoELM]
18. NES: Thr315 [HPRD, PhosphoSite, phosphoELM]; Thr1299 [HPRD, phosphoELM]
19. PAK1: Thr212 [HPRD, PhosphoSite, phosphoELM]
20. POLR2A: Ser1616 [PhosphoSite, SIGNOR; PMID 32917631]; Ser1619 [PhosphoSite]; Ser1623 [SIGNOR; PMID 32917631]; Ser1644 [SIGNOR; PMID 32917631]; Ser1651 [SIGNOR; PMID 32917631]; Ser1665 [SIGNOR; PMID 32917631]; Ser1672 [SIGNOR; PMID 32917631]; Ser1693 [SIGNOR; PMID 32917631]; Ser1714 [SIGNOR; PMID 32917631]; Ser1721 [SIGNOR; PMID 32917631]; Ser1735 [SIGNOR; PMID 32917631]; Ser1763 [SIGNOR; PMID 32917631]; Ser1784 [SIGNOR; PMID 32917631]; Ser1861 [SIGNOR; PMID 32917631]; Ser1868 [SIGNOR; PMID 32917631]; Ser1875 [SIGNOR; PMID 32917631]; Ser1878 [SIGNOR; PMID 32917631]; Ser1882 [SIGNOR; PMID 32917631]; Ser1889 [SIGNOR; PMID 32917631]; Ser1896 [SIGNOR; PMID 32917631]; Ser1910 [SIGNOR; PMID 32917631]; Ser1917 [SIGNOR; PMID 32917631]; Ser1924 [SIGNOR; PMID 32917631]; Ser1931 [SIGNOR; PMID 32917631]; Ser1941 [SIGNOR; PMID 32917631]; Ser1948 [SIGNOR; PMID 32917631]
21. PPP1CA: Thr331 [HPRD, PhosphoSite, phosphoELM]
22. PPP1R1B: Thr75 [HPRD, PhosphoSite, phosphoELM]
23. PSEN1: Thr354 [HPRD, PhosphoSite, phosphoELM]
24. PTPN1: Ser386 [HPRD, PhosphoSite, phosphoELM]
25. RAB4A: Ser204 [HPRD, PhosphoSite, phosphoELM]
26. RB1: Ser249 [HPRD, PhosphoSite, phosphoELM]; Thr252 [HPRD, PhosphoSite, phosphoELM]; Thr373 [HPRD, PhosphoSite, phosphoELM]; Ser807 [HPRD, PhosphoSite, phosphoELM]; Ser811 [HPRD, PhosphoSite, phosphoELM]
27. RBL2: Ser413 [HPRD, PhosphoSite, phosphoELM]; Thr417 [HPRD, PhosphoSite, phosphoELM]; Thr642 [HPRD, PhosphoSite, phosphoELM]; Ser662 [HPRD, PhosphoSite, phosphoELM]; Ser688 [HPRD, PhosphoSite, phosphoELM]; Thr694 [HPRD, PhosphoSite, phosphoELM]; Ser1044 [HPRD, PhosphoSite, phosphoELM]; Ser1068 [HPRD, PhosphoSite, phosphoELM]; Ser1080 [HPRD, PhosphoSite, phosphoELM]; Thr1097 [HPRD, PhosphoSite, phosphoELM]; Ser1112 [HPRD, PhosphoSite, phosphoELM]
28. SERINC5: Ser360 [PhosphoSite, SIGNOR; PMID 34380030]
29. SRC: Ser75 [HPRD, PhosphoSite, phosphoELM]
30. STMN1: Ser38 [HPRD, PhosphoSite, phosphoELM]
31. SYN1: Ser551 [HPRD, PhosphoSite, phosphoELM]
32. TP53: Ser33 [HPRD, PhosphoSite, phosphoELM]

Enzyme: CDK13
Protein name: Cyclin-dependent kinase 13